Don't eat me signal (CD24)
KEGG network element N01786, Homo sapiens
Type: Reference

[Definition]
CD24 -> SIGLEC10 -> SHP1,SHP2

[Steps]
1) CD24 activates SIGLEC10.
2) SIGLEC10 activates SHP1,SHP2 (PTPN6, PTPN11).

[Genes]
CD24; CD24 molecule (GeneID 100133941)
SIGLEC10; sialic acid binding Ig like lectin 10 (GeneID 89790)
PTPN6; protein tyrosine phosphatase non-receptor type 6 (GeneID 5777)
PTPN11; protein tyrosine phosphatase non-receptor type 11 (GeneID 5781)

[Network maps]
Efferocytosis (nt06535)

[Pathways]
Efferocytosis (hsa04148)

[References]
Boada-Romero E et al. The clearance of dead cells by efferocytosis. Nat Rev Mol Cell Biol 21:398-414 (2020) doi:10.1038/s41580-020-0232-1
Wang L et al. Potential Mechanisms and Effects of Efferocytosis in Atherosclerosis. Front Endocrinol (Lausanne) 11:585285 (2020) doi:10.3389/fendo.2020.585285
Barkal AA et al. CD24 signalling through macrophage Siglec-10 is a target for cancer immunotherapy. Nature 572:392-396 (2019) doi:10.1038/s41586-019-1456-0
